Repaglinide Action Pathway (New) (SMP0124704, PW126189)

Organism: Homo sapiens
Category: Metabolite Pathway / Drug Action

Description:
Repaglinide is an antihyperglycemic agent, a meglitinide one. It is used in the treatment of non insulin dependent diabetes mellitus (NIDDM). This drug has the function to increase the insulin release by the pancreas to the blood. It does this by inhibiting the ATP-sensitive potassium channels in a glucose-dependent manner. This drug does not act on the insulin level without the presence of glucose, which differentiates it from sulfonylurea drugs. The mechanism of action starts with the need for functioning beta cells in the pancreas and glucose in the blood. Since the release of insulin is controlled by the beta cells membrane potential, the binding of repaglinide to the ATP-binding cassette subfamily C member 8 causes its immediate closing. This results in the depolarization of the beta cell and the opening of the L-type calcium channels. In consequence, the increased concentration of calcium results in the stimulation of the calcium-dependent exocytosis of insulin granules. An overdose of this drug may result in the development of hypoglycemic symptoms. Repaglinide is administered as an oral tablet.

Proteins:
ATP-binding cassette sub-family C member 8 (ABCC8, Q09428); Insulin (INS, P01308)

Genes in the diagram:
SLC2A4, CACNA2D2

Compounds and other labels in the diagram:
Adenosine triphosphate; Calcium; D-Glucose; Glucose; Insulin; Potassium; Repaglinide

References:
PMID 31114280, PMID 18057276, PMID 30235745, PMID 29126136, PMID 2656669, PMID 1397719, PMID 16625196, PMID 21671119, PMID 16554811, PMID 7716548, PMID 11176968, PMID 10049321, PMID 8898206, PMID 1385409, PMID 1309651, PMID 7916667